Relations of Homo sapiens ZNF34 in Comparative Toxicogenomics Database, through Pathway Commons

ZNF34 is affected by 5-aza-2'-deoxycytidine [PMID 23300844]; Copper [PMID 24690739]; FR900359 [PMID 37730182]; N(alpha)-methyl-L-tryptophan [PMID 31054353]; benzo[a]pyrene [PMID 27901495]; cisplatin [PMID 23300844]; copper(II) oxide [PMID 22077320]; cyclosporin A [PMID 25562108]; dieldrin [PMID 31068361]; disulfiram [PMID 24690739]; leflunomide [PMID 28988120]; methyl methanesulfonate [PMID 23649840]; sodium arsenite [PMID 29319823]; tunicamycin [PMID 22378314]; valproic acid [PMID 23179753, 29154799].